BioModels MODEL1112260002: Smith2010_Foxo_PTMs_AgeingRelatedSignallingPathway_C (part 1 of 2)

Publication: PMID 20567500

This a model from the article:
Modelling the response of FOXO transcription factors to multiple post-translational modifications made by ageing-related signalling pathways.
Smith GR, Shanley DP. PLoS One. 2010 Jun 14;5(6):e11092. 20567500 ,
Abstract:
FOXO transcription factors are an important, conserved family of regulators of cellular processes including metabolism, cell-cycle progression, apoptosis and stress resistance. They are required for the efficacy of several of the genetic interventions that modulate lifespan. FOXO activity is regulated by multiple post-translational modifications (PTMs) that affect its subcellular localization, half-life, DNA binding and transcriptional activity. Here, we show how a mathematical modelling approach can be used to simulate the effects, singly and in combination, of these PTMs. Our model is implemented using the Systems Biology Markup Language (SBML), generated by an ancillary program and simulated in a stochastic framework. The use of the ancillary program to generate the SBML is necessary because the possibility that many regulatory PTMs may be added, each independently of the others, means that a large number of chemically distinct forms of the FOXO molecule must be taken into account, and the program is used to generate them. Although the model does not yet include detailed representations of events upstream and downstream of FOXO, we show how it can qualitatively, and in some cases quantitatively, reproduce the known effects of certain treatments that induce various single and multiple PTMs, and allows for a complex spatiotemporal interplay of effects due to the activation of multiple PTM-inducing treatments. Thus, it provides an important framework to integrate current knowledge about the behaviour of FOXO. The approach should be generally applicable to other proteins experiencing multiple regulations.

Compartments: extracellular (size 8.3e-12); cellsurface (size 6.4e-14); cytoplasm (size 1.65e-11); nucleus (size 5e-13); dnabound (size 1e-13)

Species
- null [cytoplasm]: initial 0; fixed
- degr_Foxo1 [cytoplasm]: initial 0; fixed
- cytoplasm_Foxo1_Pa0_Pd0_pUb0 [cytoplasm]: initial 1000
- nucleus_Foxo1_Pa0_Pd0_pUb0 [nucleus]: initial 0
- dnabound_Foxo1_Pa0_Pd0_pUb0 [dnabound]: initial 0
- cytoplasm_Foxo1_Pa0_Pd0_pUb1 [cytoplasm]: initial 0
- nucleus_Foxo1_Pa0_Pd0_pUb1 [nucleus]: initial 0
- dnabound_Foxo1_Pa0_Pd0_pUb1 [dnabound]: initial 0
- cytoplasm_Foxo1_Pa0_Pd1_pUb0 [cytoplasm]: initial 0
- nucleus_Foxo1_Pa0_Pd1_pUb0 [nucleus]: initial 0
- dnabound_Foxo1_Pa0_Pd1_pUb0 [dnabound]: initial 0
- cytoplasm_Foxo1_Pa0_Pd1_pUb1 [cytoplasm]: initial 0
- nucleus_Foxo1_Pa0_Pd1_pUb1 [nucleus]: initial 0
- dnabound_Foxo1_Pa0_Pd1_pUb1 [dnabound]: initial 0
- cytoplasm_Foxo1_Pa1_Pd0_pUb0 [cytoplasm]: initial 0
- nucleus_Foxo1_Pa1_Pd0_pUb0 [nucleus]: initial 0
- dnabound_Foxo1_Pa1_Pd0_pUb0 [dnabound]: initial 0
- cytoplasm_Foxo1_Pa1_Pd0_pUb1 [cytoplasm]: initial 0
- nucleus_Foxo1_Pa1_Pd0_pUb1 [nucleus]: initial 0
- dnabound_Foxo1_Pa1_Pd0_pUb1 [dnabound]: initial 0
- cytoplasm_Foxo1_Pa1_Pd1_pUb0 [cytoplasm]: initial 0
- nucleus_Foxo1_Pa1_Pd1_pUb0 [nucleus]: initial 0
- dnabound_Foxo1_Pa1_Pd1_pUb0 [dnabound]: initial 0
- cytoplasm_Foxo1_Pa1_Pd1_pUb1 [cytoplasm]: initial 0
- nucleus_Foxo1_Pa1_Pd1_pUb1 [nucleus]: initial 0
- dnabound_Foxo1_Pa1_Pd1_pUb1 [dnabound]: initial 0
- Foxo1_Pa0_tot [extracellular]: initial 0
- Foxo1_Pa1_tot [extracellular]: initial 0
- Foxo1_Pd0_tot [extracellular]: initial 0
- Foxo1_Pd1_tot [extracellular]: initial 0
- Foxo1_pUb0_tot [extracellular]: initial 0
- Foxo1_pUb1_tot [extracellular]: initial 0
- cytoplasm_Foxo1_tot [extracellular]: initial 0
- nucleus_Foxo1_tot [extracellular]: initial 0
- dnabound_Foxo1_tot [extracellular]: initial 0
- Foxo1_all [extracellular]: initial 0
- nucleus_RNA_Inr [nucleus]: initial 0
- cytoplasm_RNA_Inr [cytoplasm]: initial 0
- cytoplasm_Inr [cytoplasm]: initial 0
- nucleus_RNA_Sod2 [nucleus]: initial 0
- cytoplasm_RNA_Sod2 [cytoplasm]: initial 0
- cytoplasm_Sod2 [cytoplasm]: initial 0
- E2F1 [cytoplasm]: initial 100
- Akt [cytoplasm]: initial 10
- SGK [cytoplasm]: initial 0
- CDK2 [cytoplasm]: initial 0
- AMPK [cytoplasm]: initial 0
- IKKb [cytoplasm]: initial 100000
- JNK [cytoplasm]: initial 0
- PP2A [cytoplasm]: initial 10000
- CBPP300 [cytoplasm]: initial 10
- SIRT1 [cytoplasm]: initial 1000
- E3 [cytoplasm]: initial 0
- USP7 [cytoplasm]: initial 1000
- SCF [cytoplasm]: initial 1000
- Proteasome [cytoplasm]: initial 1000

Reactions
1. Synthesis: null [cytoplasm] => cytoplasm_Foxo1_Pa0_Pd0_pUb0 [cytoplasm]
   modifier: E2F1 [cytoplasm] (raises the rate)
   rate = E2F1 * ksynth
   with ksynth = 0.0055
2. transport cytoplasm_Foxo1_Pa0_Pd0_pUb0 to nucleus_Foxo1_Pa0_Pd0_pUb0: cytoplasm_Foxo1_Pa0_Pd0_pUb0 [cytoplasm] => nucleus_Foxo1_Pa0_Pd0_pUb0 [nucleus]
   rate = cytoplasm_Foxo1_Pa0_Pd0_pUb0 * ktr
   with ktr = 0.181818
3. transport nucleus_Foxo1_Pa0_Pd0_pUb0 to cytoplasm_Foxo1_Pa0_Pd0_pUb0: nucleus_Foxo1_Pa0_Pd0_pUb0 [nucleus] => cytoplasm_Foxo1_Pa0_Pd0_pUb0 [cytoplasm]
   rate = nucleus_Foxo1_Pa0_Pd0_pUb0 * ktr
   with ktr = 0.055
4. transport nucleus_Foxo1_Pa0_Pd0_pUb0 to dnabound_Foxo1_Pa0_Pd0_pUb0: nucleus_Foxo1_Pa0_Pd0_pUb0 [nucleus] => dnabound_Foxo1_Pa0_Pd0_pUb0 [dnabound]
   rate = nucleus_Foxo1_Pa0_Pd0_pUb0 * ktr
   with ktr = 0.25
5. transport dnabound_Foxo1_Pa0_Pd0_pUb0 to nucleus_Foxo1_Pa0_Pd0_pUb0: dnabound_Foxo1_Pa0_Pd0_pUb0 [dnabound] => nucleus_Foxo1_Pa0_Pd0_pUb0 [nucleus]
   rate = dnabound_Foxo1_Pa0_Pd0_pUb0 * ktr
   with ktr = 0.125
6. transport cytoplasm_Foxo1_Pa0_Pd0_pUb1 to nucleus_Foxo1_Pa0_Pd0_pUb1: cytoplasm_Foxo1_Pa0_Pd0_pUb1 [cytoplasm] => nucleus_Foxo1_Pa0_Pd0_pUb1 [nucleus]
   rate = cytoplasm_Foxo1_Pa0_Pd0_pUb1 * ktr
   with ktr = 0.181818
7. transport nucleus_Foxo1_Pa0_Pd0_pUb1 to cytoplasm_Foxo1_Pa0_Pd0_pUb1: nucleus_Foxo1_Pa0_Pd0_pUb1 [nucleus] => cytoplasm_Foxo1_Pa0_Pd0_pUb1 [cytoplasm]
   rate = nucleus_Foxo1_Pa0_Pd0_pUb1 * ktr
   with ktr = 0.055
8. transport nucleus_Foxo1_Pa0_Pd0_pUb1 to dnabound_Foxo1_Pa0_Pd0_pUb1: nucleus_Foxo1_Pa0_Pd0_pUb1 [nucleus] => dnabound_Foxo1_Pa0_Pd0_pUb1 [dnabound]
   rate = nucleus_Foxo1_Pa0_Pd0_pUb1 * ktr
   with ktr = 0.25
9. transport dnabound_Foxo1_Pa0_Pd0_pUb1 to nucleus_Foxo1_Pa0_Pd0_pUb1: dnabound_Foxo1_Pa0_Pd0_pUb1 [dnabound] => nucleus_Foxo1_Pa0_Pd0_pUb1 [nucleus]
   rate = dnabound_Foxo1_Pa0_Pd0_pUb1 * ktr
   with ktr = 0.125
10. transport cytoplasm_Foxo1_Pa0_Pd1_pUb0 to nucleus_Foxo1_Pa0_Pd1_pUb0: cytoplasm_Foxo1_Pa0_Pd1_pUb0 [cytoplasm] => nucleus_Foxo1_Pa0_Pd1_pUb0 [nucleus]
   rate = cytoplasm_Foxo1_Pa0_Pd1_pUb0 * ktr
   with ktr = 0.0909091
11. transport nucleus_Foxo1_Pa0_Pd1_pUb0 to cytoplasm_Foxo1_Pa0_Pd1_pUb0: nucleus_Foxo1_Pa0_Pd1_pUb0 [nucleus] => cytoplasm_Foxo1_Pa0_Pd1_pUb0 [cytoplasm]
   rate = nucleus_Foxo1_Pa0_Pd1_pUb0 * ktr
   with ktr = 0.55
12. transport nucleus_Foxo1_Pa0_Pd1_pUb0 to dnabound_Foxo1_Pa0_Pd1_pUb0: nucleus_Foxo1_Pa0_Pd1_pUb0 [nucleus] => dnabound_Foxo1_Pa0_Pd1_pUb0 [dnabound]
   rate = nucleus_Foxo1_Pa0_Pd1_pUb0 * ktr
   with ktr = 0.25
13. transport dnabound_Foxo1_Pa0_Pd1_pUb0 to nucleus_Foxo1_Pa0_Pd1_pUb0: dnabound_Foxo1_Pa0_Pd1_pUb0 [dnabound] => nucleus_Foxo1_Pa0_Pd1_pUb0 [nucleus]
   rate = dnabound_Foxo1_Pa0_Pd1_pUb0 * ktr
   with ktr = 0.125
14. transport cytoplasm_Foxo1_Pa0_Pd1_pUb1 to nucleus_Foxo1_Pa0_Pd1_pUb1: cytoplasm_Foxo1_Pa0_Pd1_pUb1 [cytoplasm] => nucleus_Foxo1_Pa0_Pd1_pUb1 [nucleus]
   rate = cytoplasm_Foxo1_Pa0_Pd1_pUb1 * ktr
   with ktr = 0.0909091
15. transport nucleus_Foxo1_Pa0_Pd1_pUb1 to cytoplasm_Foxo1_Pa0_Pd1_pUb1: nucleus_Foxo1_Pa0_Pd1_pUb1 [nucleus] => cytoplasm_Foxo1_Pa0_Pd1_pUb1 [cytoplasm]
   rate = nucleus_Foxo1_Pa0_Pd1_pUb1 * ktr
   with ktr = 0.55
16. transport nucleus_Foxo1_Pa0_Pd1_pUb1 to dnabound_Foxo1_Pa0_Pd1_pUb1: nucleus_Foxo1_Pa0_Pd1_pUb1 [nucleus] => dnabound_Foxo1_Pa0_Pd1_pUb1 [dnabound]
   rate = nucleus_Foxo1_Pa0_Pd1_pUb1 * ktr
   with ktr = 0.25
17. transport dnabound_Foxo1_Pa0_Pd1_pUb1 to nucleus_Foxo1_Pa0_Pd1_pUb1: dnabound_Foxo1_Pa0_Pd1_pUb1 [dnabound] => nucleus_Foxo1_Pa0_Pd1_pUb1 [nucleus]
   rate = dnabound_Foxo1_Pa0_Pd1_pUb1 * ktr
   with ktr = 0.125
18. transport cytoplasm_Foxo1_Pa1_Pd0_pUb0 to nucleus_Foxo1_Pa1_Pd0_pUb0: cytoplasm_Foxo1_Pa1_Pd0_pUb0 [cytoplasm] => nucleus_Foxo1_Pa1_Pd0_pUb0 [nucleus]
   rate = cytoplasm_Foxo1_Pa1_Pd0_pUb0 * ktr
   with ktr = 0.0181818
19. transport nucleus_Foxo1_Pa1_Pd0_pUb0 to cytoplasm_Foxo1_Pa1_Pd0_pUb0: nucleus_Foxo1_Pa1_Pd0_pUb0 [nucleus] => cytoplasm_Foxo1_Pa1_Pd0_pUb0 [cytoplasm]
   rate = nucleus_Foxo1_Pa1_Pd0_pUb0 * ktr
   with ktr = 0.55
20. transport nucleus_Foxo1_Pa1_Pd0_pUb0 to dnabound_Foxo1_Pa1_Pd0_pUb0: nucleus_Foxo1_Pa1_Pd0_pUb0 [nucleus] => dnabound_Foxo1_Pa1_Pd0_pUb0 [dnabound]
   rate = nucleus_Foxo1_Pa1_Pd0_pUb0 * ktr
   with ktr = 0.125
21. transport dnabound_Foxo1_Pa1_Pd0_pUb0 to nucleus_Foxo1_Pa1_Pd0_pUb0: dnabound_Foxo1_Pa1_Pd0_pUb0 [dnabound] => nucleus_Foxo1_Pa1_Pd0_pUb0 [nucleus]
   rate = dnabound_Foxo1_Pa1_Pd0_pUb0 * ktr
   with ktr = 0.125
22. transport cytoplasm_Foxo1_Pa1_Pd0_pUb1 to nucleus_Foxo1_Pa1_Pd0_pUb1: cytoplasm_Foxo1_Pa1_Pd0_pUb1 [cytoplasm] => nucleus_Foxo1_Pa1_Pd0_pUb1 [nucleus]
   rate = cytoplasm_Foxo1_Pa1_Pd0_pUb1 * ktr
   with ktr = 0.0181818
23. transport nucleus_Foxo1_Pa1_Pd0_pUb1 to cytoplasm_Foxo1_Pa1_Pd0_pUb1: nucleus_Foxo1_Pa1_Pd0_pUb1 [nucleus] => cytoplasm_Foxo1_Pa1_Pd0_pUb1 [cytoplasm]
   rate = nucleus_Foxo1_Pa1_Pd0_pUb1 * ktr
   with ktr = 0.55
24. transport nucleus_Foxo1_Pa1_Pd0_pUb1 to dnabound_Foxo1_Pa1_Pd0_pUb1: nucleus_Foxo1_Pa1_Pd0_pUb1 [nucleus] => dnabound_Foxo1_Pa1_Pd0_pUb1 [dnabound]
   rate = nucleus_Foxo1_Pa1_Pd0_pUb1 * ktr
   with ktr = 0.125
25. transport dnabound_Foxo1_Pa1_Pd0_pUb1 to nucleus_Foxo1_Pa1_Pd0_pUb1: dnabound_Foxo1_Pa1_Pd0_pUb1 [dnabound] => nucleus_Foxo1_Pa1_Pd0_pUb1 [nucleus]
   rate = dnabound_Foxo1_Pa1_Pd0_pUb1 * ktr
   with ktr = 0.125
26. transport cytoplasm_Foxo1_Pa1_Pd1_pUb0 to nucleus_Foxo1_Pa1_Pd1_pUb0: cytoplasm_Foxo1_Pa1_Pd1_pUb0 [cytoplasm] => nucleus_Foxo1_Pa1_Pd1_pUb0 [nucleus]
   rate = cytoplasm_Foxo1_Pa1_Pd1_pUb0 * ktr
   with ktr = 0.00909091
27. transport nucleus_Foxo1_Pa1_Pd1_pUb0 to cytoplasm_Foxo1_Pa1_Pd1_pUb0: nucleus_Foxo1_Pa1_Pd1_pUb0 [nucleus] => cytoplasm_Foxo1_Pa1_Pd1_pUb0 [cytoplasm]
   rate = nucleus_Foxo1_Pa1_Pd1_pUb0 * ktr
   with ktr = 5.5
28. transport nucleus_Foxo1_Pa1_Pd1_pUb0 to dnabound_Foxo1_Pa1_Pd1_pUb0: nucleus_Foxo1_Pa1_Pd1_pUb0 [nucleus] => dnabound_Foxo1_Pa1_Pd1_pUb0 [dnabound]
   rate = nucleus_Foxo1_Pa1_Pd1_pUb0 * ktr
   with ktr = 0.125
29. transport dnabound_Foxo1_Pa1_Pd1_pUb0 to nucleus_Foxo1_Pa1_Pd1_pUb0: dnabound_Foxo1_Pa1_Pd1_pUb0 [dnabound] => nucleus_Foxo1_Pa1_Pd1_pUb0 [nucleus]
   rate = dnabound_Foxo1_Pa1_Pd1_pUb0 * ktr
   with ktr = 0.125
30. transport cytoplasm_Foxo1_Pa1_Pd1_pUb1 to nucleus_Foxo1_Pa1_Pd1_pUb1: cytoplasm_Foxo1_Pa1_Pd1_pUb1 [cytoplasm] => nucleus_Foxo1_Pa1_Pd1_pUb1 [nucleus]
   rate = cytoplasm_Foxo1_Pa1_Pd1_pUb1 * ktr
   with ktr = 0.00909091
31. transport nucleus_Foxo1_Pa1_Pd1_pUb1 to cytoplasm_Foxo1_Pa1_Pd1_pUb1: nucleus_Foxo1_Pa1_Pd1_pUb1 [nucleus] => cytoplasm_Foxo1_Pa1_Pd1_pUb1 [cytoplasm]
   rate = nucleus_Foxo1_Pa1_Pd1_pUb1 * ktr
   with ktr = 5.5
32. transport nucleus_Foxo1_Pa1_Pd1_pUb1 to dnabound_Foxo1_Pa1_Pd1_pUb1: nucleus_Foxo1_Pa1_Pd1_pUb1 [nucleus] => dnabound_Foxo1_Pa1_Pd1_pUb1 [dnabound]
   rate = nucleus_Foxo1_Pa1_Pd1_pUb1 * ktr
   with ktr = 0.125
33. transport dnabound_Foxo1_Pa1_Pd1_pUb1 to nucleus_Foxo1_Pa1_Pd1_pUb1: dnabound_Foxo1_Pa1_Pd1_pUb1 [dnabound] => nucleus_Foxo1_Pa1_Pd1_pUb1 [nucleus]
   rate = dnabound_Foxo1_Pa1_Pd1_pUb1 * ktr
   with ktr = 0.125
34. conversion of cytoplasm_Foxo1_Pa0_Pd0_pUb0 to cytoplasm_Foxo1_Pa1_Pd0_pUb0 by Akt: cytoplasm_Foxo1_Pa0_Pd0_pUb0 [cytoplasm] => cytoplasm_Foxo1_Pa1_Pd0_pUb0 [cytoplasm]
   modifier: Akt [cytoplasm] (raises the rate)
   rate = cytoplasm_Foxo1_Pa0_Pd0_pUb0 * Akt * kkin
   with kkin = 5e-05
35. conversion of nucleus_Foxo1_Pa0_Pd0_pUb0 to nucleus_Foxo1_Pa1_Pd0_pUb0 by Akt: nucleus_Foxo1_Pa0_Pd0_pUb0 [nucleus] => nucleus_Foxo1_Pa1_Pd0_pUb0 [nucleus]
   modifier: Akt [cytoplasm] (raises the rate)
   rate = nucleus_Foxo1_Pa0_Pd0_pUb0 * Akt * kkin
   with kkin = 5e-05
36. conversion of dnabound_Foxo1_Pa0_Pd0_pUb0 to dnabound_Foxo1_Pa1_Pd0_pUb0 by Akt: dnabound_Foxo1_Pa0_Pd0_pUb0 [dnabound] => dnabound_Foxo1_Pa1_Pd0_pUb0 [dnabound]
   modifier: Akt [cytoplasm] (raises the rate)
   rate = dnabound_Foxo1_Pa0_Pd0_pUb0 * Akt * kkin
   with kkin = 5e-05
37. conversion of cytoplasm_Foxo1_Pa0_Pd0_pUb1 to cytoplasm_Foxo1_Pa1_Pd0_pUb1 by Akt: cytoplasm_Foxo1_Pa0_Pd0_pUb1 [cytoplasm] => cytoplasm_Foxo1_Pa1_Pd0_pUb1 [cytoplasm]
   modifier: Akt [cytoplasm] (raises the rate)
   rate = cytoplasm_Foxo1_Pa0_Pd0_pUb1 * Akt * kkin
   with kkin = 5e-05
38. conversion of nucleus_Foxo1_Pa0_Pd0_pUb1 to nucleus_Foxo1_Pa1_Pd0_pUb1 by Akt: nucleus_Foxo1_Pa0_Pd0_pUb1 [nucleus] => nucleus_Foxo1_Pa1_Pd0_pUb1 [nucleus]
   modifier: Akt [cytoplasm] (raises the rate)
   rate = nucleus_Foxo1_Pa0_Pd0_pUb1 * Akt * kkin
   with kkin = 5e-05
39. conversion of dnabound_Foxo1_Pa0_Pd0_pUb1 to dnabound_Foxo1_Pa1_Pd0_pUb1 by Akt: dnabound_Foxo1_Pa0_Pd0_pUb1 [dnabound] => dnabound_Foxo1_Pa1_Pd0_pUb1 [dnabound]
   modifier: Akt [cytoplasm] (raises the rate)
   rate = dnabound_Foxo1_Pa0_Pd0_pUb1 * Akt * kkin
   with kkin = 5e-05
40. conversion of cytoplasm_Foxo1_Pa0_Pd1_pUb0 to cytoplasm_Foxo1_Pa1_Pd1_pUb0 by Akt: cytoplasm_Foxo1_Pa0_Pd1_pUb0 [cytoplasm] => cytoplasm_Foxo1_Pa1_Pd1_pUb0 [cytoplasm]
   modifier: Akt [cytoplasm] (raises the rate)
   rate = cytoplasm_Foxo1_Pa0_Pd1_pUb0 * Akt * kkin
   with kkin = 5e-05
41. conversion of nucleus_Foxo1_Pa0_Pd1_pUb0 to nucleus_Foxo1_Pa1_Pd1_pUb0 by Akt: nucleus_Foxo1_Pa0_Pd1_pUb0 [nucleus] => nucleus_Foxo1_Pa1_Pd1_pUb0 [nucleus]
   modifier: Akt [cytoplasm] (raises the rate)
   rate = nucleus_Foxo1_Pa0_Pd1_pUb0 * Akt * kkin
   with kkin = 5e-05
42. conversion of dnabound_Foxo1_Pa0_Pd1_pUb0 to dnabound_Foxo1_Pa1_Pd1_pUb0 by Akt: dnabound_Foxo1_Pa0_Pd1_pUb0 [dnabound] => dnabound_Foxo1_Pa1_Pd1_pUb0 [dnabound]
   modifier: Akt [cytoplasm] (raises the rate)
   rate = dnabound_Foxo1_Pa0_Pd1_pUb0 * Akt * kkin
   with kkin = 5e-05
43. conversion of cytoplasm_Foxo1_Pa0_Pd1_pUb1 to cytoplasm_Foxo1_Pa1_Pd1_pUb1 by Akt: cytoplasm_Foxo1_Pa0_Pd1_pUb1 [cytoplasm] => cytoplasm_Foxo1_Pa1_Pd1_pUb1 [cytoplasm]
   modifier: Akt [cytoplasm] (raises the rate)
   rate = cytoplasm_Foxo1_Pa0_Pd1_pUb1 * Akt * kkin
   with kkin = 5e-05
44. conversion of nucleus_Foxo1_Pa0_Pd1_pUb1 to nucleus_Foxo1_Pa1_Pd1_pUb1 by Akt: nucleus_Foxo1_Pa0_Pd1_pUb1 [nucleus] => nucleus_Foxo1_Pa1_Pd1_pUb1 [nucleus]
   modifier: Akt [cytoplasm] (raises the rate)
   rate = nucleus_Foxo1_Pa0_Pd1_pUb1 * Akt * kkin
   with kkin = 5e-05
45. conversion of dnabound_Foxo1_Pa0_Pd1_pUb1 to dnabound_Foxo1_Pa1_Pd1_pUb1 by Akt: dnabound_Foxo1_Pa0_Pd1_pUb1 [dnabound] => dnabound_Foxo1_Pa1_Pd1_pUb1 [dnabound]
   modifier: Akt [cytoplasm] (raises the rate)
   rate = dnabound_Foxo1_Pa0_Pd1_pUb1 * Akt * kkin
   with kkin = 5e-05
46. conversion of cytoplasm_Foxo1_Pa0_Pd0_pUb0 to cytoplasm_Foxo1_Pa1_Pd0_pUb0 by SGK: cytoplasm_Foxo1_Pa0_Pd0_pUb0 [cytoplasm] => cytoplasm_Foxo1_Pa1_Pd0_pUb0 [cytoplasm]
   modifier: SGK [cytoplasm] (raises the rate)
   rate = cytoplasm_Foxo1_Pa0_Pd0_pUb0 * SGK * kkin
   with kkin = 5e-05
47. conversion of nucleus_Foxo1_Pa0_Pd0_pUb0 to nucleus_Foxo1_Pa1_Pd0_pUb0 by SGK: nucleus_Foxo1_Pa0_Pd0_pUb0 [nucleus] => nucleus_Foxo1_Pa1_Pd0_pUb0 [nucleus]
   modifier: SGK [cytoplasm] (raises the rate)
   rate = nucleus_Foxo1_Pa0_Pd0_pUb0 * SGK * kkin
   with kkin = 5e-05
48. conversion of dnabound_Foxo1_Pa0_Pd0_pUb0 to dnabound_Foxo1_Pa1_Pd0_pUb0 by SGK: dnabound_Foxo1_Pa0_Pd0_pUb0 [dnabound] => dnabound_Foxo1_Pa1_Pd0_pUb0 [dnabound]
   modifier: SGK [cytoplasm] (raises the rate)
   rate = dnabound_Foxo1_Pa0_Pd0_pUb0 * SGK * kkin
   with kkin = 5e-05
49. conversion of cytoplasm_Foxo1_Pa0_Pd0_pUb1 to cytoplasm_Foxo1_Pa1_Pd0_pUb1 by SGK: cytoplasm_Foxo1_Pa0_Pd0_pUb1 [cytoplasm] => cytoplasm_Foxo1_Pa1_Pd0_pUb1 [cytoplasm]
   modifier: SGK [cytoplasm] (raises the rate)
   rate = cytoplasm_Foxo1_Pa0_Pd0_pUb1 * SGK * kkin
   with kkin = 5e-05
50. conversion of nucleus_Foxo1_Pa0_Pd0_pUb1 to nucleus_Foxo1_Pa1_Pd0_pUb1 by SGK: nucleus_Foxo1_Pa0_Pd0_pUb1 [nucleus] => nucleus_Foxo1_Pa1_Pd0_pUb1 [nucleus]
   modifier: SGK [cytoplasm] (raises the rate)
   rate = nucleus_Foxo1_Pa0_Pd0_pUb1 * SGK * kkin
   with kkin = 5e-05
51. conversion of dnabound_Foxo1_Pa0_Pd0_pUb1 to dnabound_Foxo1_Pa1_Pd0_pUb1 by SGK: dnabound_Foxo1_Pa0_Pd0_pUb1 [dnabound] => dnabound_Foxo1_Pa1_Pd0_pUb1 [dnabound]
   modifier: SGK [cytoplasm] (raises the rate)
   rate = dnabound_Foxo1_Pa0_Pd0_pUb1 * SGK * kkin
   with kkin = 5e-05
52. conversion of cytoplasm_Foxo1_Pa0_Pd1_pUb0 to cytoplasm_Foxo1_Pa1_Pd1_pUb0 by SGK: cytoplasm_Foxo1_Pa0_Pd1_pUb0 [cytoplasm] => cytoplasm_Foxo1_Pa1_Pd1_pUb0 [cytoplasm]
   modifier: SGK [cytoplasm] (raises the rate)
   rate = cytoplasm_Foxo1_Pa0_Pd1_pUb0 * SGK * kkin
   with kkin = 5e-05
53. conversion of nucleus_Foxo1_Pa0_Pd1_pUb0 to nucleus_Foxo1_Pa1_Pd1_pUb0 by SGK: nucleus_Foxo1_Pa0_Pd1_pUb0 [nucleus] => nucleus_Foxo1_Pa1_Pd1_pUb0 [nucleus]
   modifier: SGK [cytoplasm] (raises the rate)
   rate = nucleus_Foxo1_Pa0_Pd1_pUb0 * SGK * kkin
   with kkin = 5e-05
54. conversion of dnabound_Foxo1_Pa0_Pd1_pUb0 to dnabound_Foxo1_Pa1_Pd1_pUb0 by SGK: dnabound_Foxo1_Pa0_Pd1_pUb0 [dnabound] => dnabound_Foxo1_Pa1_Pd1_pUb0 [dnabound]
   modifier: SGK [cytoplasm] (raises the rate)
   rate = dnabound_Foxo1_Pa0_Pd1_pUb0 * SGK * kkin
   with kkin = 5e-05
55. conversion of cytoplasm_Foxo1_Pa0_Pd1_pUb1 to cytoplasm_Foxo1_Pa1_Pd1_pUb1 by SGK: cytoplasm_Foxo1_Pa0_Pd1_pUb1 [cytoplasm] => cytoplasm_Foxo1_Pa1_Pd1_pUb1 [cytoplasm]
   modifier: SGK [cytoplasm] (raises the rate)
   rate = cytoplasm_Foxo1_Pa0_Pd1_pUb1 * SGK * kkin
   with kkin = 5e-05
56. conversion of nucleus_Foxo1_Pa0_Pd1_pUb1 to nucleus_Foxo1_Pa1_Pd1_pUb1 by SGK: nucleus_Foxo1_Pa0_Pd1_pUb1 [nucleus] => nucleus_Foxo1_Pa1_Pd1_pUb1 [nucleus]
   modifier: SGK [cytoplasm] (raises the rate)
   rate = nucleus_Foxo1_Pa0_Pd1_pUb1 * SGK * kkin
   with kkin = 5e-05
57. conversion of dnabound_Foxo1_Pa0_Pd1_pUb1 to dnabound_Foxo1_Pa1_Pd1_pUb1 by SGK: dnabound_Foxo1_Pa0_Pd1_pUb1 [dnabound] => dnabound_Foxo1_Pa1_Pd1_pUb1 [dnabound]
   modifier: SGK [cytoplasm] (raises the rate)
   rate = dnabound_Foxo1_Pa0_Pd1_pUb1 * SGK * kkin
   with kkin = 5e-05
58. conversion of cytoplasm_Foxo1_Pa1_Pd0_pUb0 to cytoplasm_Foxo1_Pa0_Pd0_pUb0 by PP2A: cytoplasm_Foxo1_Pa1_Pd0_pUb0 [cytoplasm] => cytoplasm_Foxo1_Pa0_Pd0_pUb0 [cytoplasm]
   modifier: PP2A [cytoplasm] (raises the rate)
   rate = cytoplasm_Foxo1_Pa1_Pd0_pUb0 * PP2A * kdephos
   with kdephos = 5e-05
59. conversion of nucleus_Foxo1_Pa1_Pd0_pUb0 to nucleus_Foxo1_Pa0_Pd0_pUb0 by PP2A: nucleus_Foxo1_Pa1_Pd0_pUb0 [nucleus] => nucleus_Foxo1_Pa0_Pd0_pUb0 [nucleus]
   modifier: PP2A [cytoplasm] (raises the rate)
   rate = nucleus_Foxo1_Pa1_Pd0_pUb0 * PP2A * kdephos
   with kdephos = 5e-05
60. conversion of dnabound_Foxo1_Pa1_Pd0_pUb0 to dnabound_Foxo1_Pa0_Pd0_pUb0 by PP2A: dnabound_Foxo1_Pa1_Pd0_pUb0 [dnabound] => dnabound_Foxo1_Pa0_Pd0_pUb0 [dnabound]
   modifier: PP2A [cytoplasm] (raises the rate)
   rate = dnabound_Foxo1_Pa1_Pd0_pUb0 * PP2A * kdephos
   with kdephos = 5e-05
61. conversion of cytoplasm_Foxo1_Pa1_Pd0_pUb1 to cytoplasm_Foxo1_Pa0_Pd0_pUb1 by PP2A: cytoplasm_Foxo1_Pa1_Pd0_pUb1 [cytoplasm] => cytoplasm_Foxo1_Pa0_Pd0_pUb1 [cytoplasm]
   modifier: PP2A [cytoplasm] (raises the rate)
   rate = cytoplasm_Foxo1_Pa1_Pd0_pUb1 * PP2A * kdephos
   with kdephos = 5e-05
62. conversion of nucleus_Foxo1_Pa1_Pd0_pUb1 to nucleus_Foxo1_Pa0_Pd0_pUb1 by PP2A: nucleus_Foxo1_Pa1_Pd0_pUb1 [nucleus] => nucleus_Foxo1_Pa0_Pd0_pUb1 [nucleus]
   modifier: PP2A [cytoplasm] (raises the rate)
   rate = nucleus_Foxo1_Pa1_Pd0_pUb1 * PP2A * kdephos
   with kdephos = 5e-05
63. conversion of dnabound_Foxo1_Pa1_Pd0_pUb1 to dnabound_Foxo1_Pa0_Pd0_pUb1 by PP2A: dnabound_Foxo1_Pa1_Pd0_pUb1 [dnabound] => dnabound_Foxo1_Pa0_Pd0_pUb1 [dnabound]
   modifier: PP2A [cytoplasm] (raises the rate)
   rate = dnabound_Foxo1_Pa1_Pd0_pUb1 * PP2A * kdephos
   with kdephos = 5e-05
64. conversion of cytoplasm_Foxo1_Pa1_Pd1_pUb0 to cytoplasm_Foxo1_Pa0_Pd1_pUb0 by PP2A: cytoplasm_Foxo1_Pa1_Pd1_pUb0 [cytoplasm] => cytoplasm_Foxo1_Pa0_Pd1_pUb0 [cytoplasm]
   modifier: PP2A [cytoplasm] (raises the rate)
   rate = cytoplasm_Foxo1_Pa1_Pd1_pUb0 * PP2A * kdephos
   with kdephos = 5e-05
65. conversion of nucleus_Foxo1_Pa1_Pd1_pUb0 to nucleus_Foxo1_Pa0_Pd1_pUb0 by PP2A: nucleus_Foxo1_Pa1_Pd1_pUb0 [nucleus] => nucleus_Foxo1_Pa0_Pd1_pUb0 [nucleus]
   modifier: PP2A [cytoplasm] (raises the rate)
   rate = nucleus_Foxo1_Pa1_Pd1_pUb0 * PP2A * kdephos
   with kdephos = 5e-05
66. conversion of dnabound_Foxo1_Pa1_Pd1_pUb0 to dnabound_Foxo1_Pa0_Pd1_pUb0 by PP2A: dnabound_Foxo1_Pa1_Pd1_pUb0 [dnabound] => dnabound_Foxo1_Pa0_Pd1_pUb0 [dnabound]
   modifier: PP2A [cytoplasm] (raises the rate)
   rate = dnabound_Foxo1_Pa1_Pd1_pUb0 * PP2A * kdephos
   with kdephos = 5e-05
67. conversion of cytoplasm_Foxo1_Pa1_Pd1_pUb1 to cytoplasm_Foxo1_Pa0_Pd1_pUb1 by PP2A: cytoplasm_Foxo1_Pa1_Pd1_pUb1 [cytoplasm] => cytoplasm_Foxo1_Pa0_Pd1_pUb1 [cytoplasm]
   modifier: PP2A [cytoplasm] (raises the rate)
   rate = cytoplasm_Foxo1_Pa1_Pd1_pUb1 * PP2A * kdephos
   with kdephos = 5e-05
68. conversion of nucleus_Foxo1_Pa1_Pd1_pUb1 to nucleus_Foxo1_Pa0_Pd1_pUb1 by PP2A: nucleus_Foxo1_Pa1_Pd1_pUb1 [nucleus] => nucleus_Foxo1_Pa0_Pd1_pUb1 [nucleus]
   modifier: PP2A [cytoplasm] (raises the rate)
   rate = nucleus_Foxo1_Pa1_Pd1_pUb1 * PP2A * kdephos
   with kdephos = 5e-05
69. conversion of dnabound_Foxo1_Pa1_Pd1_pUb1 to dnabound_Foxo1_Pa0_Pd1_pUb1 by PP2A: dnabound_Foxo1_Pa1_Pd1_pUb1 [dnabound] => dnabound_Foxo1_Pa0_Pd1_pUb1 [dnabound]
   modifier: PP2A [cytoplasm] (raises the rate)
   rate = dnabound_Foxo1_Pa1_Pd1_pUb1 * PP2A * kdephos
   with kdephos = 5e-05